Pathway figure: Immunologic mechanisms following decellularized matrix transplantation involve several crucial steps
Paper: Decellularized Matrices for the Treatment of Tissue Defects: from Matrix Origin to Immunological Mechanisms. Xinyue Wang, et al. Biomol Ther (Seoul). 2024 Sep 1;32(5). PMC11392660, F3
Text mining of the figure suggests these Homo sapiens genes: TLR9, MYD88, MTOR, PTEN

Caption: The immunologic mechanisms following decellularized matrix transplantation involve several crucial steps. (i) During the immune recognition phase, Toll-like receptor 4 (TLR4) primarily recognizes membrane components of microorganisms, while TLR9 recognizes nucleic acids from pathogens or disease conditions. Both receptors utilize the adaptor protein MYD88 for intracellular signaling and upregulate the expression of major histocompatibility complex (MHC) molecules to facilitate antigen recognition and processing. (ii) The T-cell receptor (TCR)-CD3 complex specifically recognizes MHC molecules, providing the “first signal” of the dual signals required for initiating T-cell activation, which results in a regulated immune response. (iii) The transforming growth factor-β (TGF-β)/SMAD signaling pathway is a key regulator of decellularized matrix-mediated ECM deposition. Recent studies suggest that miR-29a-3p may improve transplantation outcomes by modulating the TGF-β pathway
